Proposed signaling pathway for prostacyclin (PGI2) receptor-mediated ATP release from erythrocytes
Liposomal-delivery of phosphodiesterase 5 inhibitors augments UT-15C-stimulated ATP release from human erythrocytes. Elizabeth A. Bowles, et al. Biochem Biophys Rep. 2017 Dec;12:114-119. PMC5613235, F1

Proposed signaling pathway for prostacyclin (PGI2) receptor-mediated ATP release from erythrocytes. Exposure to PGI2 or its analogs results in activation of the heterotrimeric G protein, Gs. This leads to activation of AC and an increase in cAMP that is regulated by PDE3 activity. Increases in cAMP activate PKA and, subsequently, CFTR. The final conduit for ATP release in this pathway is VDAC. Abbreviations: IPR = PGI2 receptor; Gs = heterotrimeric G protein, Gs; AC = adenylyl cyclase; ATP = adenosine triphosphate; cAMP = cyclic adenosine monophosphate; AMP = adenosine monophosphate; PKA = protein kinase A; CFTR = cystic fibrosis transmembrane conductance regulator; VDAC = voltage-dependent anion channel; GTP = guanosine triphosphate; cGMP = cyclic guanosine monophosphate; GMP = guanosine monophosphate; sGC = soluble guanylyl cyclase; PDE3 = phosphodiesterase 3; PDE5 = phosphodiesterase 5; (+) = activation and (−) = inhibition.
